Citrate hydro-lyase (Exocyst complex component SEC15A, SEC15A, UniProt Q9LXX6)

Organism: Arabidopsis thaliana
Copies in the complex: 2

Function:
Component of the exocyst complex involved in the docking of exocytic vesicles with fusion sites on the plasma membrane during regulated or polarized secretion. Involved in polarized cell growth and organ morphogenesis. During cytokinesis, involved in cell plate initiation, cell plate maturation and formation of new primary cell wall.

Reactions catalysed:
Citric acid => Water + cis-Aconitic acid
cis-Aconitic acid + Water => D-threo-Isocitric acid